GMPPA: innate immunity interactions
Curated in InnateDB. Organism: Homo sapiens.

BTC interacts with GMPPA (physical association). two hybrid, PMID 25416956